A lipid-related gene of Caenorhabditis elegans (LIPID MAPS Proteome Database).

Function: Carrier of the growing fatty acid chain in fatty acid biosynthesis.
Similarity: Contains 1 acyl carrier domain.
GO process: fatty acid biosynthetic process (IEA)
Domains: Acyl carrier protein (ACP); Acyl carrier protein-like

This is Y56A3A.19, Protein Y56A3A.19 (Caenorhabditis elegans).